Possible Homo sapiens genes, matched automatically to the figure's text: SSB, SSD, NLRP3, SIRT3
Possible Mus musculus genes, matched automatically to the figure's text: Ssb, Nlrp3, Sirt3

Caption: The use of saikosaponins and implications for age-related diseases. Several types of saikosaponins, such as saikosaponin a (SSa), saikosaponin b (SSb), saikosaponin c (SSc), and saikosaponin d (SSd), could be used to treat age-related diseases. SSa, SSb, and SSd may be used for the treatment of cancer as single anticancer or adjuvant agents. Inhibitory actions of saikosaponins against P-glycoprotein-mediated multidrug resistance are implicated in the ability of saikosaponins to sensitize cancer cells to chemotherapy or radiotherapy. SSc has dual effects on human Alzheimer's disease by targeting both tau and amyloid beta. SSa may slow or reverse the progression of atherosclerosis by inhibiting oxidized low-density lipoprotein-induced activation of p38 and the c-Jun N-terminal kinase mitogen-activated protein kinase pathway and assembly of the NLR family pyrin domain containing 3 inflammasome. SSa exerts antiobesity activity by acting as a 5-hydroxytryptamine 2C receptor agonist or by suppressing extracellular signal-regulated kinase/nuclear factor- (NF-) κB pathway-induced inflammation. SSd provides protection against diabetic nephropathy through the upregulation of Sirt3 followed by mitochondrial antioxidant enzymes like isocitrate dehydrogenase 2 and manganese-dependent superoxide dismutase. SSa, SSc, and SSd may be used for the treatment of inflammatory disorders, such as asthma, arthritis, and sepsis, by downregulating the NF-κB signaling pathway or inhibiting vascular injury/apoptosis. Lastly, SSa and SSd protect the liver against age-associated injury and fibrosis by suppressing cytokines, including platelet-derived growth factor and transforming growth factor-β1.
Paper: The Role of Saikosaponins in Therapeutic Strategies for Age-Related Diseases. Byeong Mo Kim. Oxid Med Cell Longev. 2018;2018:8275256. PMC5924972, F1
Pathway figure: Saikosaponins and implications for age-related diseases
